Phosphonoacetaldehyde <=> Rhizocticin A
KEGG reaction R08884

## Equation
Phosphonoacetaldehyde <=> Rhizocticin A

## Compounds
- Phosphonoacetaldehyde (C03167, C2H5O4P)
- Rhizocticin A (C17944, C11H22N5O6P)

## Pathways
- Phosphonate and phosphinate metabolism (map00440)

## Comment
- multi-step reaction
